Curated chemical-gene interactions, Comparative Toxicogenomics Database
Organism: Homo sapiens

The compound results in decreased activity of protein:
- SLCO1B1 (PMID 32259555)

Interactions in context:
- the compound inhibits the reaction [[TNF protein co-treated with IFNG protein] results in increased expression of CXCL17 mRNA] (PMID 32679548)
- the compound inhibits the reaction [[TNF protein co-treated with IFNG protein] results in increased expression of IL18BP mRNA] (PMID 32679548)
- the compound inhibits the reaction [[TNF protein co-treated with IFNG protein] results in increased expression of IL1B mRNA] (PMID 32679548)
- the compound inhibits the reaction [[TNF protein co-treated with IFNG protein] results in increased expression of TNF mRNA] (PMID 32679548)
- the compound inhibits the reaction [[TNF protein co-treated with IFNG protein] results in increased phosphorylation of MAPK1 protein] (PMID 32679548)
- the compound inhibits the reaction [[TNF protein co-treated with IFNG protein] results in increased phosphorylation of MAPK3 protein] (PMID 32679548)
- the compound inhibits the reaction [[TNF protein co-treated with IFNG protein] results in increased phosphorylation of MAPK8 protein] (PMID 32679548)
- the compound inhibits the reaction [[TNF protein co-treated with IFNG protein] results in increased phosphorylation of RELA protein] (PMID 32679548)
- the compound inhibits the reaction [[Tetradecanoylphorbol Acetate co-treated with Calcimycin] results in increased expression of IL4 mRNA] (PMID 31195760)
- the compound inhibits the reaction [SLC2A1 protein results in increased uptake of 2-(N-(7-nitrobenz-2-oxa-1,3-diazol-4-yl)amino)-2-deoxyglucose] (PMID 36870413)
- [the compound results in decreased activity of SLCO1B1 protein] which results in decreased uptake of Fluvastatin (PMID 32259555)
- the compound inhibits the reaction [[Tetradecanoylphorbol Acetate co-treated with Calcimycin] results in increased expression of TNF mRNA] (PMID 31195760)

Effects on cell and tissue processes:
- the compound results in decreased apoptotic process, in Blood, Cell Line, Tumor (PMID 33393294)
- [the compound affects mitotic cell cycle process] which results in increased G0 to G1 transition, in Blood, Cell Line, Tumor (PMID 33393294)
- the compound affects mitotic cell cycle process, in Blood, Cell Line, Tumor (PMID 33393294)
- the compound inhibits the reaction [Methotrexate results in increased negative regulation of cell population proliferation], in HEK293 Cells (PMID 32259555)

Compound: hispidulin (MeSH C055957)
